benphothiamine
Mus musculus, Comparative Toxicogenomics Database, MeSH C013835

Benphothiamine results in increased expression of mRNA:
- Gclm, Gsr, Hmox1, Nqo1 (PMID 29860433)

Benphothiamine metabolite results in increased expression of mRNA:
- Gclm, Hmox1, Nqo1 (PMID 29860433)

Interactions in context:
- NFE2L2 protein affects the reaction [benphothiamine metabolite results in increased expression of GCLM mRNA] (PMID 29860433)
- NFE2L2 protein affects the reaction [benphothiamine results in increased expression of GCLM mRNA] (PMID 29860433)
- NFE2L2 protein affects the reaction [benphothiamine results in increased expression of GSR mRNA] (PMID 29860433)
- benphothiamine inhibits the reaction [MAPT protein results in increased expression of HMOX1 mRNA] (PMID 29860433)
- NFE2L2 protein affects the reaction [benphothiamine metabolite results in increased expression of HMOX1 mRNA] (PMID 29860433)
- NFE2L2 protein affects the reaction [benphothiamine results in increased expression of HMOX1 mRNA] (PMID 29860433)
- [benphothiamine co-treated with MAPT protein] results in decreased expression of IL1B protein (PMID 29860433)
- [benphothiamine co-treated with MAPT protein] results in decreased expression of NOS2 protein (PMID 29860433)
- [benphothiamine co-treated with MAPT protein] results in decreased expression of PTGS2 protein (PMID 29860433)
- [benphothiamine co-treated with MAPT protein] results in decreased expression of RELA protein (PMID 29860433)
- [benphothiamine co-treated with MAPT protein] results in decreased expression of TNF protein (PMID 29860433)
- [benphothiamine co-treated with MAPT protein] results in increased expression of NQO1 mRNA (PMID 29860433)
- [benphothiamine co-treated with MAPT protein] results in increased expression of TXN mRNA (PMID 29860433)
- benphothiamine inhibits the reaction [MAPT protein results in decreased activity of TKT protein] (PMID 29860433)
- benphothiamine inhibits the reaction [MAPT protein results in decreased expression of NOS2 mRNA] (PMID 29860433)
- benphothiamine inhibits the reaction [MAPT protein results in decreased expression of PPARGC1A protein] (PMID 29860433)
- benphothiamine inhibits the reaction [MAPT protein results in decreased expression of SOD1 protein] (PMID 29860433)
- NFE2L2 protein affects the reaction [benphothiamine metabolite results in increased expression of NQO1 mRNA] (PMID 29860433)
- NFE2L2 protein affects the reaction [benphothiamine results in increased expression of NQO1 mRNA] (PMID 29860433)

Effects on cell and tissue processes:
- [benphothiamine co-treated with 2-Hydroxypropyl-beta-cyclodextrin] results in increased thiamine biosynthetic process, in Blood (PMID 18549472)
- [benphothiamine co-treated with 2-Hydroxypropyl-beta-cyclodextrin] results in increased thiamine biosynthetic process, in Liver (PMID 18549472)
- benphothiamine results in increased thiamine biosynthetic process, in Liver (PMID 29860433)
- benphothiamine results in increased thiamine biosynthetic process, in Blood (PMID 29860433)
- benphothiamine results in increased thiamine biosynthetic process, in Cerebral Cortex (PMID 29860433)
- benphothiamine results in increased thiamine biosynthetic process, in Hippocampus (PMID 29860433)
- benphothiamine results in decreased thiamine diphosphate biosynthetic process, in Cerebral Cortex (PMID 29860433)
- benphothiamine results in increased thiamine diphosphate biosynthetic process, in Liver (PMID 29860433)
- benphothiamine results in increased thiamine diphosphate biosynthetic process, in Blood (PMID 29860433)
